# rsbR to rsbX operon

Organism: Bacillus subtilis 168
Source: SubtiWiki

Genes in order:
1. rsbR (BSU_04670): activator of RsbT kinase activity, stressosome sensor protein
2. rsbS (BSU_04680): scaffold protein of the stressosome, anti-RsbT
3. rsbT (BSU_04690): PP2C activator, protein serine kinase
4. rsbU (BSU_04700): protein serine phosphatase, environmental PP2C
5. rsbV (BSU_04710): anti-anti-SigB
6. rsbW (BSU_04720): anti-sigma factor, protein serine kinase
7. sigB (BSU_04730): RNA polymerase sigma factor SigB
8. rsbX (BSU_04740): protein serine phosphatase, feedback PP2C

Repressed by: ccpA
Sigma factor: sigA, sigB
